S-adenosyl-L-methionine biosynthesis in Pelagibacter ubique (strain HTCC1062)

Class: Amino-acid biosynthesis

Sub-pathway: S-adenosyl-L-methionine from L-methionine
Step 1 of 1: S-adenosylmethionine synthase, gene metK (SAR11_0387), UniProt Q4FNN1, EC 2.5.1.6
  L-methionine + ATP + H2O = S-adenosyl-L-methionine + phosphate + diphosphate [RHEA:21080]
  Cofactors: Mg(2+), K(+)
  Location: Cytoplasm
  Evidence for the pathway: by sequence model
